Reaction: (-)-alpha-phellandrene + diphosphate = neryl diphosphate
Mass and charge balanced.
Compounds:
- (-)-alpha-phellandrene (MNXM10681; chebi:301), C10H16, charge 0, SMILES CC1=CC[C@H](C(C)C)C=C1
- diphosphate (MNXM11; chebi:33019), HO7P2, charge -3, SMILES [H]OP(=O)([O-])OP(=O)([O-])[O-]
- neryl diphosphate (MNXM1580; chebi:57665), C10H17O7P2, charge -3, SMILES CC(C)=CCC/C(C)=C\COP(=O)([O-])OP(=O)([O-])[O-]

The same reaction in each source database:
- MetaCyc: neryl diphosphate => alpha-phellandrene + diphosphate
- ModelSEED: Neryl diphosphate = PPi + H+ + (R)-(-)-alpha-Phellandrene

Names: RXN-11286.c

Source identifiers: MetaCyc RXN-11286, ModelSEED rxn21609
MetaNetX MNXR116832
